Organism: Clostridium botulinum (strain Hall / ATCC 3502 / NCTC 13319 / Type A)

Sub-pathway: chorismate from D-erythrose 4-phosphate and phosphoenolpyruvate
Step 3 of 7: 3-dehydroquinate dehydratase, gene aroQ (CBO1898), UniProt A5I322, EC 4.2.1.10
  3-dehydroquinate = 3-dehydroshikimate + H2O [RHEA:21096]
  Function: Catalyzes a trans-dehydration via an enolate intermediate.
  Evidence for the pathway: by sequence model
Step 4 of 7: Shikimate dehydrogenase (NADP(+)), gene aroE (CBO2540), UniProt A5I4X1, EC 1.1.1.25
  shikimate + NADP(+) = 3-dehydroshikimate + NADPH + H(+) [RHEA:17737]
  Evidence for the pathway: by sequence model
Step 5 of 7: Shikimate kinase, gene aroK (CBO1899), UniProt A5I323, EC 2.7.1.71
  shikimate + ATP = 3-phosphoshikimate + ADP + H(+) [RHEA:13121]
  Cofactors: Mg(2+)
  Location: Cytoplasm
  Evidence for the pathway: by sequence model

Pathway: chorismate biosynthesis (metabolic intermediate biosynthesis) in Clostridium botulinum (strain Hall / ATCC 3502 / NCTC 13319 / Type A).
